Organism: Escherichia coli K-12 MG1655

## Pathways
phospholipid biosynthesis (CL(19:0cycv8c/19:0cycv8c/17:0cycw7c/14:0)) (PW001444); phospholipid biosynthesis (CL(19:0cycv8c/19:0cycv8c/17:0cycw7c/16:0)) (PW001445); phospholipid biosynthesis (CL(19:0cycv8c/19:0cycv8c/17:0cycw7c/16:1(9Z))) (PW001446); phospholipid biosynthesis (CL(19:0cycv8c/19:0cycv8c/17:0cycw7c/17:0cycw7c)) (PW001447); phospholipid biosynthesis (CL(19:0cycv8c/19:0cycv8c/19:0cycv8c/14:0)) (PW001448); phospholipid biosynthesis (CL(19:1(9Z)/16:1(9Z)/19:1(9Z)/16:1(9Z))) (PW001995); phospholipid biosynthesis (CL(19:iso/10:0(3-OH)/10:0/10:0)) (PW001996); phospholipid biosynthesis (CL(19:iso/10:0(3-OH)/19:iso/10:0(3-OH))) (PW001997); phospholipid biosynthesis (CL(19:iso/10:0/19:iso/10:0)) (PW001998); phospholipid biosynthesis (CL(19:iso/12:0(3-OH)/12:0/12:0)) (PW001999); phospholipid biosynthesis (CL(19:iso/12:0(3-OH)/19:iso/12:0(3-OH))) (PW002000); phospholipid biosynthesis (CL(19:iso/12:0/19:iso/12:0)) (PW002001); phospholipid biosynthesis (CL(19:iso/14:0(3-OH)/14:0/14:0)) (PW002002); phospholipid biosynthesis (CL(19:iso/14:0(3-OH)/19:iso/14:0(3-OH))) (PW002004); phospholipid biosynthesis (CL(19:iso/14:0/14:0/14:0)) (PW002005); phospholipid biosynthesis (CL(19:iso/14:0/19:iso/14:0)) (PW002006); phospholipid biosynthesis (CL(19:iso/17:0cycw7c/19:0/19:0)) (PW002007); phospholipid biosynthesis (CL(19:iso/19:0cycv8c/19:0/19:0)) (PW002008); phospholipid biosynthesis (CL(19:iso/19:iso/19:iso/19:iso)) (PW002009); phospholipid biosynthesis CL(14:0/15:0cyclo/14:0/17:0cycw7c) (PW001029); phospholipid biosynthesis CL(14:0/16:0/14:0/14:0) (PW001031); phospholipid biosynthesis CL(14:0/16:0/14:0/16:0) (PW001032); phospholipid biosynthesis CL(14:0/16:0/14:0/16:1(9Z)) (PW001871); phospholipid biosynthesis CL(14:0/16:0/14:0/18:1(9Z)) (PW001033); phospholipid biosynthesis CL(14:0/16:0/14:0/19:0cycv8c) (PW001035); phospholipid biosynthesis CL(14:0/16:0/16:1(9Z)/14:0) (PW001036); phospholipid biosynthesis CL(14:0/16:0/18:1(9Z)/14:0) (PW001037); phospholipid biosynthesis CL(14:0/16:0/19:0cycv8c/14:0) (PW001038); phospholipid biosynthesis CL(14:0/16:1(9Z)/14:0/16:1(9Z)) (PW001039); phospholipid biosynthesis CL(14:0/16:1(9Z)/14:0/18:1(9Z)) (PW001040); phospholipid biosynthesis CL(14:0/16:1(9Z)/14:0/19:0cycv8c) (PW001041); phospholipid biosynthesis CL(14:0/16:1(9Z)/18:1(9Z)/14:0) (PW001042); phospholipid biosynthesis CL(14:0/16:1(9Z)/19:0cycv8c/14:0) (PW001043); phospholipid biosynthesis CL(14:0/18:1(9Z)/14:0/14:0) (PW001044); phospholipid biosynthesis CL(14:0/18:1(9Z)/14:0/17:0cycw7c) (PW001045); phospholipid biosynthesis CL(14:0/18:1(9Z)/14:0/18:1(9Z)) (PW001046); phospholipid biosynthesis CL(14:0/18:1(9Z)/14:0/19:0cycv8c) (PW001047); phospholipid biosynthesis CL(14:0/18:1(9Z)/17:0cycw7c/14:0) (PW001048); phospholipid biosynthesis CL(14:0/18:1(9Z)/19:0cycv8c/14:0) (PW001049); phospholipid biosynthesis CL(14:0/19:0cycv8c/14:0/17:0cycw7c) (PW001050); phospholipid biosynthesis CL(14:0/19:0cycv8c/14:0/19:0cycv8c) (PW001051); phospholipid biosynthesis CL(14:0/19:0cycv8c/17:0cycw7c/14:0) (PW001052); phospholipid biosynthesis CL(15:0cyclo/14:0/14:0/17:0cycw7c) (PW001053); phospholipid biosynthesis CL(15:0cyclo/14:0/16:1(9Z)/16:1(9Z)) (PW001054); phospholipid biosynthesis CL(15:0cyclo/14:0/17:0cycw7c/14:0) (PW001055); phospholipid biosynthesis CL(15:0cyclo/14:0/17:0cycw7c/17:0cycw7c) (PW001056); phospholipid biosynthesis CL(15:0cyclo/14:0/18:1(9Z)/18:1(9Z)) (PW001057); phospholipid biosynthesis CL(15:0cyclo/14:0/19:0cycv8c/19:0cycv8c) (PW001058); phospholipid biosynthesis CL(15:0cyclo/15:0cyclo/14:0/16:0) (PW001059); phospholipid biosynthesis CL(15:0cyclo/15:0cyclo/14:0/16:1(9Z)) (PW001060); phospholipid biosynthesis CL(15:0cyclo/15:0cyclo/14:0/18:1(9Z)) (PW001061); phospholipid biosynthesis CL(15:0cyclo/15:0cyclo/14:0/19:0cycv8c) (PW001062); phospholipid biosynthesis CL(15:0cyclo/15:0cyclo/16:0/14:0) (PW001066); phospholipid biosynthesis CL(15:0cyclo/15:0cyclo/16:0/16:1(9Z)) (PW001063); phospholipid biosynthesis CL(15:0cyclo/15:0cyclo/16:0/17:0cycw7c) (PW001067); phospholipid biosynthesis CL(15:0cyclo/15:0cyclo/16:0/18:1(9Z)) (PW001069); phospholipid biosynthesis CL(15:0cyclo/15:0cyclo/16:0/19:0cycv8c) (PW001070); phospholipid biosynthesis CL(15:0cyclo/15:0cyclo/16:1(9Z)/14:0) (PW001071); phospholipid biosynthesis CL(15:0cyclo/15:0cyclo/16:1(9Z)/16:0) (PW001072); phospholipid biosynthesis CL(15:0cyclo/15:0cyclo/16:1(9Z)/16:1(9Z)) (PW001068); phospholipid biosynthesis CL(15:0cyclo/15:0cyclo/16:1(9Z)/17:0cycw7c) (PW001073); phospholipid biosynthesis CL(15:0cyclo/15:0cyclo/16:1(9Z)/18:1(9Z)) (PW001074); phospholipid biosynthesis CL(15:0cyclo/15:0cyclo/16:1(9Z)/19:0cycv8c) (PW001075); phospholipid biosynthesis CL(15:0cyclo/15:0cyclo/17:0cycw7c/16:0) (PW001076); phospholipid biosynthesis CL(15:0cyclo/15:0cyclo/17:0cycw7c/16:1(9Z)) (PW001077); phospholipid biosynthesis CL(15:0cyclo/15:0cyclo/17:0cycw7c/17:0cycw7c) (PW001078); phospholipid biosynthesis CL(15:0cyclo/15:0cyclo/17:0cycw7c/18:1(9Z)) (PW001079); phospholipid biosynthesis CL(15:0cyclo/15:0cyclo/17:0cycw7c/19:0cycv8c) (PW001080); phospholipid biosynthesis CL(15:0cyclo/15:0cyclo/18:1(9Z)/14:0) (PW001081); phospholipid biosynthesis CL(15:0cyclo/15:0cyclo/18:1(9Z)/16:1(9Z)) (PW001083); phospholipid biosynthesis CL(15:0cyclo/15:0cyclo/18:1(9Z)/17:0cycw7c) (PW001084); phospholipid biosynthesis CL(15:0cyclo/15:0cyclo/18:1(9Z)/18:1(9Z)) (PW001085); phospholipid biosynthesis CL(15:0cyclo/15:0cyclo/18:1(9Z)/19:0cycv8c) (PW001086); phospholipid biosynthesis CL(15:0cyclo/15:0cyclo/19:0cycv8c/14:0) (PW001087); phospholipid biosynthesis CL(15:0cyclo/15:0cyclo/19:0cycv8c/15:0cyclo) (PW001088); phospholipid biosynthesis CL(15:0cyclo/15:0cyclo/19:0cycv8c/16:0) (PW001089); phospholipid biosynthesis CL(15:0cyclo/15:0cyclo/19:0cycv8c/16:1(9Z)) (PW001090); phospholipid biosynthesis CL(15:0cyclo/15:0cyclo/19:0cycv8c/17:0cycw7c) (PW001091); phospholipid biosynthesis CL(15:0cyclo/15:0cyclo/19:0cycv8c/18:1(9Z)) (PW001092); phospholipid biosynthesis CL(15:0cyclo/15:0cyclo/19:0cycv8c/19:0cycv8c) (PW001093); phospholipid biosynthesis CL(15:0cyclo/16:0/14:0/15:0cyclo) (PW001094); phospholipid biosynthesis CL(15:0cyclo/16:0/15:0cyclo/14:0) (PW001095); phospholipid biosynthesis CL(15:0cyclo/16:0/15:0cyclo/16:1(9Z)) (PW001096); phospholipid biosynthesis CL(15:0cyclo/16:0/15:0cyclo/17:0cycw7c) (PW001097); phospholipid biosynthesis CL(15:0cyclo/16:0/15:0cyclo/18:1(9Z)) (PW001098); phospholipid biosynthesis CL(15:0cyclo/16:0/15:0cyclo/19:0cycv8c) (PW001099); phospholipid biosynthesis CL(15:0cyclo/16:0/16:0/16:0) (PW001100); phospholipid biosynthesis CL(15:0cyclo/16:0/16:0/16:1(9Z)) (PW001102); phospholipid biosynthesis CL(15:0cyclo/16:0/16:0/17:0cycw7c) (PW001103); phospholipid biosynthesis CL(15:0cyclo/16:0/16:0/18:1(9Z)) (PW001104); phospholipid biosynthesis CL(15:0cyclo/16:0/16:0/19:0cycv8c) (PW001105); phospholipid biosynthesis CL(15:0cyclo/16:0/16:1(9Z)/15:0cyclo) (PW001107); phospholipid biosynthesis CL(15:0cyclo/16:0/16:1(9Z)/16:0) (PW001106); phospholipid biosynthesis CL(15:0cyclo/16:0/16:1(9Z)/16:1(9Z)) (PW001108); phospholipid biosynthesis CL(15:0cyclo/16:0/17:0cycw7c/15:0cyclo) (PW001101); phospholipid biosynthesis CL(15:0cyclo/16:0/17:0cycw7c/16:0) (PW001109); phospholipid biosynthesis CL(15:0cyclo/16:0/17:0cycw7c/17:0cycw7c) (PW001110); phospholipid biosynthesis CL(15:0cyclo/16:0/18:1(9Z)/15:0cyclo) (PW001111); phospholipid biosynthesis CL(15:0cyclo/16:0/18:1(9Z)/16:0) (PW001112); phospholipid biosynthesis CL(15:0cyclo/16:0/18:1(9Z)/18:1(9Z)) (PW001113); phospholipid biosynthesis CL(15:0cyclo/16:0/19:0cycv8c/16:0) (PW001115); phospholipid biosynthesis CL(15:0cyclo/16:0/19:0cycv8c/19:0cycv8c) (PW001116); phospholipid biosynthesis CL(15:0cyclo/16:1(9Z)/14:0/15:0cyclo) (PW001117); phospholipid biosynthesis CL(15:0cyclo/16:1(9Z)/14:0/16:1(9Z)) (PW001118); phospholipid biosynthesis CL(15:0cyclo/16:1(9Z)/15:0cyclo/14:0) (PW001119); phospholipid biosynthesis CL(15:0cyclo/16:1(9Z)/15:0cyclo/16:1(9Z)) (PW001120); phospholipid biosynthesis CL(15:0cyclo/16:1(9Z)/15:0cyclo/17:0cycw7c) (PW001121); phospholipid biosynthesis CL(15:0cyclo/16:1(9Z)/15:0cyclo/18:1(9Z)) (PW001122); phospholipid biosynthesis CL(15:0cyclo/16:1(9Z)/15:0cyclo/19:0cycv8c) (PW001123); phospholipid biosynthesis CL(15:0cyclo/16:1(9Z)/16:0/16:0) (PW001124); phospholipid biosynthesis CL(15:0cyclo/16:1(9Z)/16:0/16:1(9Z)) (PW001125); phospholipid biosynthesis CL(15:0cyclo/16:1(9Z)/16:1(9Z)/14:0) (PW001126); phospholipid biosynthesis CL(15:0cyclo/16:1(9Z)/16:1(9Z)/15:0cyclo) (PW001127); phospholipid biosynthesis CL(15:0cyclo/16:1(9Z)/16:1(9Z)/16:0) (PW001128); phospholipid biosynthesis CL(15:0cyclo/16:1(9Z)/16:1(9Z)/16:1(9Z)) (PW001129); phospholipid biosynthesis CL(15:0cyclo/16:1(9Z)/16:1(9Z)/17:0cycw7c) (PW001130); phospholipid biosynthesis CL(15:0cyclo/16:1(9Z)/16:1(9Z)/18:1(9Z)) (PW001131); phospholipid biosynthesis CL(15:0cyclo/16:1(9Z)/16:1(9Z)/19:0cycv8c) (PW001132); phospholipid biosynthesis CL(15:0cyclo/16:1(9Z)/17:0cycw7c/15:0cyclo) (PW001133); phospholipid biosynthesis CL(15:0cyclo/16:1(9Z)/17:0cycw7c/16:1(9Z)) (PW001134); phospholipid biosynthesis CL(15:0cyclo/16:1(9Z)/17:0cycw7c/17:0cycw7c) (PW001135); phospholipid biosynthesis CL(15:0cyclo/16:1(9Z)/18:1(9Z)/15:0cyclo) (PW001136); phospholipid biosynthesis CL(15:0cyclo/16:1(9Z)/18:1(9Z)/16:1(9Z)) (PW001137); phospholipid biosynthesis CL(15:0cyclo/16:1(9Z)/18:1(9Z)/18:1(9Z)) (PW001138); phospholipid biosynthesis CL(15:0cyclo/16:1(9Z)/19:0cycv8c/15:0cyclo) (PW001139); phospholipid biosynthesis CL(15:0cyclo/16:1(9Z)/19:0cycv8c/16:1(9Z)) (PW001140); phospholipid biosynthesis CL(15:0cyclo/16:1(9Z)/19:0cycv8c/19:0cycv8c) (PW001141); phospholipid biosynthesis CL(15:0cyclo/17:0cycw7c/14:0/14:0) (PW001142); phospholipid biosynthesis CL(15:0cyclo/17:0cycw7c/14:0/17:0cycw7c) (PW001143); phospholipid biosynthesis CL(15:0cyclo/17:0cycw7c/15:0cyclo/17:0cycw7c) (PW001144); phospholipid biosynthesis CL(15:0cyclo/17:0cycw7c/16:0/16:0) (PW001145); phospholipid biosynthesis CL(15:0cyclo/17:0cycw7c/16:0/17:0cycw7c) (PW001146); phospholipid biosynthesis CL(15:0cyclo/17:0cycw7c/16:1(9Z)/16:1(9Z)) (PW001147); phospholipid biosynthesis CL(15:0cyclo/17:0cycw7c/16:1(9Z)/17:0cycw7c) (PW001148); phospholipid biosynthesis CL(15:0cyclo/17:0cycw7c/17:0cycw7c)/16:0) (PW001151); phospholipid biosynthesis CL(15:0cyclo/17:0cycw7c/17:0cycw7c/14:0) (PW001149); phospholipid biosynthesis CL(15:0cyclo/17:0cycw7c/17:0cycw7c/15:0cyclo) (PW001150); phospholipid biosynthesis CL(15:0cyclo/17:0cycw7c/17:0cycw7c/16:1(9Z)) (PW001152); phospholipid biosynthesis CL(15:0cyclo/17:0cycw7c/17:0cycw7c/17:0cycw7c) (PW001153); phospholipid biosynthesis CL(15:0cyclo/17:0cycw7c/17:0cycw7c/18:1(9Z)) (PW001154); phospholipid biosynthesis CL(15:0cyclo/17:0cycw7c/17:0cycw7c/19:0cycv8c) (PW001155); phospholipid biosynthesis CL(15:0cyclo/17:0cycw7c/18:1(9Z)/17:0cycw7c) (PW001156); phospholipid biosynthesis CL(15:0cyclo/17:0cycw7c/18:1(9Z)/18:1(9Z)) (PW001157); phospholipid biosynthesis CL(15:0cyclo/17:0cycw7c/19:0cycv8c/17:0cycw7c) (PW001158); phospholipid biosynthesis CL(15:0cyclo/18:1(9Z)/14:0/15:0cyclo) (PW001159); phospholipid biosynthesis CL(15:0cyclo/18:1(9Z)/14:0/18:1(9Z)) (PW001160); phospholipid biosynthesis CL(15:0cyclo/18:1(9Z)/15:0cyclo/14:0) (PW001161); phospholipid biosynthesis CL(15:0cyclo/18:1(9Z)/15:0cyclo/17:0cycw7c) (PW001162); phospholipid biosynthesis CL(15:0cyclo/18:1(9Z)/15:0cyclo/18:1(9Z)) (PW001163); phospholipid biosynthesis CL(15:0cyclo/18:1(9Z)/15:0cyclo/19:0cycv8c) (PW001164); phospholipid biosynthesis CL(15:0cyclo/18:1(9Z)/16:0/16:0) (PW001165); phospholipid biosynthesis CL(15:0cyclo/18:1(9Z)/16:0/18:1(9Z)) (PW001166); phospholipid biosynthesis CL(15:0cyclo/18:1(9Z)/16:1(9Z)/16:1(9Z)) (PW001167); phospholipid biosynthesis CL(15:0cyclo/18:1(9Z)/16:1(9Z)/18:1(9Z)) (PW001168); phospholipid biosynthesis CL(15:0cyclo/18:1(9Z)/17:0cycw7c/15:0cyclo) (PW001169); phospholipid biosynthesis CL(15:0cyclo/18:1(9Z)/17:0cycw7c/17:0cycw7c) (PW001170); phospholipid biosynthesis CL(15:0cyclo/18:1(9Z)/17:0cycw7c/18:1(9Z)) (PW001171); phospholipid biosynthesis CL(15:0cyclo/18:1(9Z)/18:1(9Z)/14:0) (PW001172); phospholipid biosynthesis CL(15:0cyclo/18:1(9Z)/18:1(9Z)/15:0cyclo) (PW001173); phospholipid biosynthesis CL(15:0cyclo/18:1(9Z)/18:1(9Z)/16:0) (PW001174); phospholipid biosynthesis CL(15:0cyclo/18:1(9Z)/18:1(9Z)/16:1(9Z)) (PW001175); phospholipid biosynthesis CL(15:0cyclo/18:1(9Z)/18:1(9Z)/17:0cycw7c) (PW001176); phospholipid biosynthesis CL(15:0cyclo/18:1(9Z)/18:1(9Z)/18:1(9Z)) (PW001177); phospholipid biosynthesis CL(15:0cyclo/18:1(9Z)/18:1(9Z)/19:0cycv8c) (PW001178); phospholipid biosynthesis CL(15:0cyclo/18:1(9Z)/19:0cycv8c/15:0cyclo) (PW001179); phospholipid biosynthesis CL(15:0cyclo/18:1(9Z)/19:0cycv8c/18:1(9Z)) (PW001180); phospholipid biosynthesis CL(15:0cyclo/18:1(9Z)/19:0cycv8c/19:0cycv8c) (PW001181); phospholipid biosynthesis CL(15:0cyclo/19:0cycv8c/14:0/15:0cyclo) (PW001182); phospholipid biosynthesis CL(15:0cyclo/19:0cycv8c/14:0/19:0cycv8c) (PW001183); phospholipid biosynthesis CL(15:0cyclo/19:0cycv8c/15:0cyclo/14:0) (PW001184); phospholipid biosynthesis CL(15:0cyclo/19:0cycv8c/15:0cyclo/17:0cycw7c) (PW001187); phospholipid biosynthesis CL(15:0cyclo/19:0cycv8c/15:0cyclo/19:0cycv8c) (PW001188); phospholipid biosynthesis CL(15:0cyclo/19:0cycv8c/16:0/16:0) (PW001189); phospholipid biosynthesis CL(15:0cyclo/19:0cycv8c/16:0/19:0cycv8c) (PW001190); phospholipid biosynthesis CL(15:0cyclo/19:0cycv8c/16:1(9Z)/16:1(9Z)) (PW001191); phospholipid biosynthesis CL(15:0cyclo/19:0cycv8c/16:1(9Z)/19:0cycv8c) (PW001192); phospholipid biosynthesis CL(15:0cyclo/19:0cycv8c/17:0cycw7c/15:0cyclo) (PW001193); phospholipid biosynthesis CL(15:0cyclo/19:0cycv8c/17:0cycw7c/17:0cycw7c) (PW001195); phospholipid biosynthesis CL(15:0cyclo/19:0cycv8c/18:1(9Z)/18:1(9Z)) (PW001196); phospholipid biosynthesis CL(15:0cyclo/19:0cycv8c/18:1(9Z)/19:0cycv8c) (PW001197); phospholipid biosynthesis CL(15:0cyclo/19:0cycv8c/19:0cycv8c/14:0) (PW001198); phospholipid biosynthesis CL(15:0cyclo/19:0cycv8c/19:0cycv8c/15:0cyclo) (PW001199); phospholipid biosynthesis CL(15:0cyclo/19:0cycv8c/19:0cycv8c/16:0) (PW001200); phospholipid biosynthesis CL(15:0cyclo/19:0cycv8c/19:0cycv8c/16:1(9Z)) (PW001201); phospholipid biosynthesis CL(15:0cyclo/19:0cycv8c/19:0cycv8c/18:1(9Z)) (PW001202); phospholipid biosynthesis CL(15:0cyclo/19:0cycv8c/19:0cycv8c/19:0cycv8c) (PW001203); phospholipid biosynthesis CL(16:0/14:0/14:0/14:0) (PW001204); phospholipid biosynthesis CL(16:0/14:0/14:0/16:0) (PW001205); phospholipid biosynthesis CL(16:0/14:0/14:0/16:1(9Z)) (PW001206); phospholipid biosynthesis CL(16:0/14:0/14:0/18:1(9Z)) (PW001207); phospholipid biosynthesis CL(16:0/14:0/14:0/19:0cycv8c) (PW001208); phospholipid biosynthesis CL(16:0/14:0/16:0/14:0) (PW001209); phospholipid biosynthesis CL(16:0/14:0/16:1(9Z)/14:0) (PW001213); phospholipid biosynthesis CL(16:0/14:0/16:1(9Z)/16:1(9Z)) (PW001214); phospholipid biosynthesis CL(16:0/14:0/17:0cycw7c/17:0cycw7c) (PW001215); phospholipid biosynthesis CL(16:0/14:0/18:1(9Z)/14:0) (PW001216); phospholipid biosynthesis CL(16:0/14:0/18:1(9Z)/18:1(9Z)) (PW001217); phospholipid biosynthesis CL(16:0/14:0/19:0cycv8c/14:0) (PW001218); phospholipid biosynthesis CL(16:0/14:0/19:0cycv8c/19:0cycv8c) (PW001219); phospholipid biosynthesis CL(16:0/15:0cyclo/14:0/15:0cyclo) (PW001220); phospholipid biosynthesis CL(16:0/15:0cyclo/15:0cyclo/14:0) (PW001221); phospholipid biosynthesis CL(16:0/15:0cyclo/15:0cyclo/16:1(9Z)) (PW001222); phospholipid biosynthesis CL(16:0/15:0cyclo/15:0cyclo/17:0cycw7c) (PW001223); phospholipid biosynthesis CL(16:0/15:0cyclo/15:0cyclo/18:1(9Z)) (PW001224); phospholipid biosynthesis CL(16:0/15:0cyclo/15:0cyclo/19:0cycv8c) (PW001225); phospholipid biosynthesis CL(16:0/15:0cyclo/16:0/16:0) (PW001226); phospholipid biosynthesis CL(16:0/15:0cyclo/16:0/16:1(9Z)) (PW001227); phospholipid biosynthesis CL(16:0/15:0cyclo/16:0/17:0cycw7c) (PW001228); phospholipid biosynthesis CL(16:0/15:0cyclo/16:0/18:1(9Z)) (PW001229); phospholipid biosynthesis CL(16:0/15:0cyclo/16:0/19:0cycv8c) (PW001230); phospholipid biosynthesis CL(16:0/15:0cyclo/16:1(9Z)/15:0cyclo) (PW001231); phospholipid biosynthesis CL(16:0/15:0cyclo/16:1(9Z)/16:0) (PW001232); phospholipid biosynthesis CL(16:0/15:0cyclo/16:1(9Z)/16:1(9Z)) (PW001235); phospholipid biosynthesis CL(16:0/15:0cyclo/17:0cycw7c/15:0cyclo) (PW001236); phospholipid biosynthesis CL(16:0/15:0cyclo/17:0cycw7c/16:0) (PW001237); phospholipid biosynthesis CL(16:0/15:0cyclo/17:0cycw7c/17:0cycw7c) (PW001238); phospholipid biosynthesis CL(16:0/15:0cyclo/18:1(9Z)/15:0cyclo) (PW001239); phospholipid biosynthesis CL(16:0/15:0cyclo/18:1(9Z)/16:0) (PW001242); phospholipid biosynthesis CL(16:0/15:0cyclo/18:1(9Z)/18:1(9Z)) (PW001243); phospholipid biosynthesis CL(16:0/15:0cyclo/19:0cycv8c/15:0cyclo) (PW001245); phospholipid biosynthesis CL(16:0/15:0cyclo/19:0cycv8c/16:0) (PW001246); phospholipid biosynthesis CL(16:0/15:0cyclo/19:0cycv8c/19:0cycv8c) (PW001247); phospholipid biosynthesis CL(16:0/16:0/14:0/14:0) (PW001250); phospholipid biosynthesis CL(16:0/16:0/14:0/16:1(9Z)) (PW001252); phospholipid biosynthesis CL(16:0/16:0/14:0/17:0cycw7c) (PW001254); phospholipid biosynthesis CL(16:0/16:0/14:0/18:1(9Z)) (PW001255); phospholipid biosynthesis CL(16:0/16:0/14:0/19:0cycv8c) (PW001256); phospholipid biosynthesis CL(16:0/16:0/16:0/17:0cycw7c) (PW001257); phospholipid biosynthesis CL(16:0/16:0/16:0/18:1(9Z)) (PW001258); phospholipid biosynthesis CL(16:0/16:0/16:0/19:0cycv8c) (PW001259); phospholipid biosynthesis CL(16:0/16:0/16:1(9Z)/14:0) (PW001260); phospholipid biosynthesis CL(16:0/16:0/16:1(9Z)/15:0cyclo) (PW001261); phospholipid biosynthesis CL(16:0/16:0/16:1(9Z)/16:0) (PW001264); phospholipid biosynthesis CL(16:0/16:0/16:1(9Z)/16:1(9Z)) (PW001265); phospholipid biosynthesis CL(16:0/16:0/16:1(9Z)/17:0cycw7c) (PW001267); phospholipid biosynthesis CL(16:0/16:0/16:1(9Z)/18:1(9Z)) (PW001268); phospholipid biosynthesis CL(16:0/16:0/16:1(9Z)/19:0cycv8c) (PW001269); phospholipid biosynthesis CL(16:0/16:0/17:0cycw7c/14:0) (PW001270); phospholipid biosynthesis CL(16:0/16:0/17:0cycw7c/15:0cyclo) (PW001271); phospholipid biosynthesis CL(16:0/16:0/17:0cycw7c/16:0) (PW001272); phospholipid biosynthesis CL(16:0/16:0/17:0cycw7c/16:1(9Z)) (PW001273); phospholipid biosynthesis CL(16:0/16:0/17:0cycw7c/17:0cycw7c) (PW001274); phospholipid biosynthesis CL(16:0/16:0/17:0cycw7c/18:1(9Z)) (PW001277); phospholipid biosynthesis CL(16:0/16:0/17:0cycw7c/19:0cycv8c) (PW001278); phospholipid biosynthesis CL(16:0/16:0/18:1(9Z)/14:0) (PW001266); phospholipid biosynthesis CL(16:0/16:0/18:1(9Z)/15:0cyclo) (PW001279); phospholipid biosynthesis CL(16:0/16:0/18:1(9Z)/16:0) (PW001280); phospholipid biosynthesis CL(16:0/16:0/18:1(9Z)/16:1(9Z)) (PW001281); phospholipid biosynthesis CL(16:0/16:0/18:1(9Z)/17:0cycw7c) (PW001282); phospholipid biosynthesis CL(16:0/16:0/18:1(9Z)/18:1(9Z)) (PW001283); phospholipid biosynthesis CL(16:0/16:0/18:1(9Z)/19:0cycv8c) (PW001284); phospholipid biosynthesis CL(16:0/16:0/19:0cycv8c/14:0) (PW001285); phospholipid biosynthesis CL(16:0/16:0/19:0cycv8c/15:0cyclo) (PW001286); phospholipid biosynthesis CL(16:0/16:0/19:0cycv8c/16:0) (PW001287); phospholipid biosynthesis CL(16:0/16:0/19:0cycv8c/16:1(9Z)) (PW001288); phospholipid biosynthesis CL(16:0/16:0/19:0cycv8c/17:0cycw7c) (PW001289); phospholipid biosynthesis CL(16:0/16:0/19:0cycv8c/18:1(9Z)) (PW001290); phospholipid biosynthesis CL(16:0/16:1(9Z)/14:0/14:0) (PW001293); phospholipid biosynthesis CL(16:0/16:1(9Z)/14:0/16:0) (PW001294); phospholipid biosynthesis CL(16:0/16:1(9Z)/14:0/16:1(9Z)) (PW001295); phospholipid biosynthesis CL(16:0/16:1(9Z)/16:0/14:0) (PW001296); phospholipid biosynthesis CL(16:0/16:1(9Z)/16:0/16:1(9Z)) (PW001297); phospholipid biosynthesis CL(16:0/16:1(9Z)/16:0/17:0cycw7c) (PW001303); phospholipid biosynthesis CL(16:0/16:1(9Z)/16:0/18:1(9Z)) (PW001305); phospholipid biosynthesis CL(16:0/16:1(9Z)/16:0/19:0cycv8c) (PW001306); phospholipid biosynthesis CL(16:0/16:1(9Z)/16:1(9Z)/14:0) (PW001307); phospholipid biosynthesis CL(16:0/16:1(9Z)/16:1(9Z)/16:0) (PW001308); phospholipid biosynthesis CL(16:0/16:1(9Z)/16:1(9Z)/16:1(9Z)) (PW001311); phospholipid biosynthesis CL(16:0/16:1(9Z)/16:1(9Z)/17:0cycw7c) (PW001312); phospholipid biosynthesis CL(16:0/16:1(9Z)/16:1(9Z)/18:1(9Z)) (PW001313); phospholipid biosynthesis CL(16:0/16:1(9Z)/17:0cycw7c/16:0) (PW001315); phospholipid biosynthesis CL(16:0/16:1(9Z)/17:0cycw7c/16:1(9Z)) (PW001325); phospholipid biosynthesis CL(16:0/16:1(9Z)/17:0cycw7c/17:0cycw7c) (PW001327); phospholipid biosynthesis CL(16:0/16:1(9Z)/18:1(9Z)/16:0) (PW001328); phospholipid biosynthesis CL(16:0/16:1(9Z)/18:1(9Z)/16:1(9Z)) (PW001329); phospholipid biosynthesis CL(16:0/16:1(9Z)/18:1(9Z)/18:1(9Z)) (PW001330); phospholipid biosynthesis CL(16:0/16:1(9Z)/19:0cycv8c/16:0) (PW001335); phospholipid biosynthesis CL(16:0/16:1(9Z)/19:0cycv8c/16:1(9Z)) (PW001336); phospholipid biosynthesis CL(16:0/16:1(9Z)/19:0cycv8c/19:0cycv8c) (PW001337); phospholipid biosynthesis CL(16:0/17:0cycw7c/14:0/16:0) (PW001338)

Protein: CDP-diacylglycerol--glycerol-3-phosphate 3-phosphatidyltransferase (pgsA, b1912, UniProt P0ABF8); also called Phosphatidylglycerophosphate synthase, PGP synthase (part 2 of 3)